Recon 2: Keratan sulfate synthesis
Organism: Homo sapiens
59 reactions and 21 genes.

1. beta-N-acetylglucosaminylglycopeptide beta-1,4-galactosyltransferase, Golgi (G14T18g), EC 2.4.1.38
   2 UDP-D-galactose(2-) + Core 4 -> 2 H+ + 2 UDP + keratan sulfate II biosynthesis, precursor 1  (Golgi apparatus)
   Genes: (B4GALT3) or (B4GALT2) or (B4GALT2) or (B4GALT1) or (B4GALT5)
   Evidence: PMID 10747980, 12512857, 1903938, 3094506, 3144273, 9405390, 9435216
   Note: Keratan sulfate II biosynthesis NCD

2. beta-galactoside alpha-2,3-sialyltransferase (S23T4g), EC 2.4.99.4
   CMP-N-acetyl-beta-neuraminate(2-) + keratan sulfate II biosynthesis, precursor 1 -> H+ + keratan sulfate II boisynthesis, precursor 2 + CMP  (Golgi apparatus)
   Genes: (ST3GAL4) or (ST3GAL1) or (ST3GAL2) or (ST3GAL1)
   Evidence: PMID 10504389, 7901202, 8027041, 8288606, 8920913

3. N-acetyllactosaminide beta-1,3-N-acetylglucosaminyltransferase, Golgi apparatus (AG13T16g), EC 2.4.1.149
   UDP-N-acetyl-alpha-D-glucosamine(2-) + keratan sulfate II boisynthesis, precursor 2 -> H+ + UDP + keratan sulfate II biosynthesis, precursor 3  (Golgi apparatus)
   Genes: (B3GNT4) or (B3GNT2) or (B4GAT1) or (QTGAL) or (B3GNT8) or (B3GNT7) or (B3GNT8) or (B3GNT2) or (B3GNT3)
   Evidence: PMID 10747980, 11042166, 12061784, 12512857, 15560372, 15620693, 9405606

4. beta-N-acetylglucosaminylglycopeptide beta-1,4-galactosyltransferase, Golgi (G14T19g), EC 2.4.1.38
   UDP-D-galactose(2-) + keratan sulfate II biosynthesis, precursor 3 -> H+ + UDP + keratan sulfate II biosynthesis, precursor 4  (Golgi apparatus)
   Genes: (B4GALT5) or (B4GALT2) or (B4GALT3) or (B4GALT2) or (B4GALT1)
   Evidence: PMID 10747980, 12512857, 1903938, 3094506, 3144273, 9405390, 9435216
   Note: Keratan sulfate II biosynthesis NCD

5. N-acetyllactosaminide beta-1,3-N-acetylglucosaminyltransferase, Golgi apparatus (AG13T17g), EC 2.4.1.149
   UDP-N-acetyl-alpha-D-glucosamine(2-) + keratan sulfate II biosynthesis, precursor 4 -> H+ + UDP + keratan sulfate II biosynthesis, precursor 5  (Golgi apparatus)
   Genes: (B3GNT2) or (B4GAT1) or (B3GNT2) or (B3GNT8) or (B3GNT7) or (B3GNT8) or (QTGAL) or (B3GNT4) or (B3GNT3)
   Evidence: PMID 10747980, 11042166, 12061784, 12512857, 15560372, 15620693, 9405606

6. galactose/N-acetylglucosamine 6-O-sulfotransferase, Golgi apparatus (S6T16g)
   keratan sulfate II biosynthesis, precursor 5 + (2R,3S,4R,5R)-5-(6-amino-9H-purin-9-yl)-4-hydroxy-2-({[(sulfonatooxy)phosphinato]oxy}methyl)oxolan-3-yl phosphate -> H+ + keratan sulfate II biosynthesis, precursor 6 + adenosine 3',5'-bismonophosphate(4-)  (Golgi apparatus)
   Genes: (CHST5) or (CHST2) or (CHST5) or (CHST4) or (CHST6)
   Evidence: PMID 10330415, 10491328, 10913333, 11278593, 12403612, 12855678, 9722682

7. beta-N-acetylglucosaminylglycopeptide beta-1,4-galactosyltransferase, Golgi (G14T20g), EC 2.4.1.38
   UDP-D-galactose(2-) + keratan sulfate II biosynthesis, precursor 6 -> H+ + UDP + keratan sulfate II biosynthesis, precursor 7  (Golgi apparatus)
   Genes: (B4GALT3) or (B4GALT1) or (B4GALT2) or (B4GALT2) or (B4GALT5)
   Evidence: PMID 10747980, 12512857, 1903938, 3094506, 3144273, 9405390, 9435216
   Note: Keratan sulfate II biosynthesis NCD

8. N-acetyllactosaminide beta-1,3-N-acetylglucosaminyltransferase, Golgi apparatus (AG13T18g), EC 2.4.1.149
   UDP-N-acetyl-alpha-D-glucosamine(2-) + keratan sulfate II biosynthesis, precursor 7 -> H+ + UDP + keratan sulfate II biosynthesis, precursor 8  (Golgi apparatus)
   Genes: (B3GNT2) or (B4GAT1) or (B3GNT2) or (B3GNT8) or (B3GNT7) or (B3GNT8) or (QTGAL) or (B3GNT4) or (B3GNT3)
   Evidence: PMID 10747980, 11042166, 12061784, 12512857, 15560372, 15620693, 9405606

9. galactose/N-acetylglucosamine 6-O-sulfotransferase, Golgi apparatus (S6T17g)
   keratan sulfate II biosynthesis, precursor 8 + (2R,3S,4R,5R)-5-(6-amino-9H-purin-9-yl)-4-hydroxy-2-({[(sulfonatooxy)phosphinato]oxy}methyl)oxolan-3-yl phosphate -> H+ + keratan sulfate II biosynthesis, precursor 9 + adenosine 3',5'-bismonophosphate(4-)  (Golgi apparatus)
   Genes: (CHST5) or (CHST2) or (CHST5) or (CHST4) or (CHST6)
   Evidence: PMID 10330415, 10491328, 10913333, 11278593, 12403612, 12855678, 9722682

10. beta-N-acetylglucosaminylglycopeptide beta-1,4-galactosyltransferase, Golgi (G14T21g), EC 2.4.1.38
   UDP-D-galactose(2-) + keratan sulfate II biosynthesis, precursor 9 -> H+ + UDP + keratan sulfate II biosynthesis, precursor 10  (Golgi apparatus)
   Genes: (B4GALT3) or (B4GALT1) or (B4GALT2) or (B4GALT2) or (B4GALT5)
   Evidence: PMID 10747980, 12512857, 3094506, 3144273, 9405390, 9435216
   Note: Keratan sulfate II biosynthesis NCD

11. galactose/N-acetylglucosamine 6-O-sulfotransferase, Golgi apparatus (S6T18g)
   keratan sulfate II biosynthesis, precursor 10 + (2R,3S,4R,5R)-5-(6-amino-9H-purin-9-yl)-4-hydroxy-2-({[(sulfonatooxy)phosphinato]oxy}methyl)oxolan-3-yl phosphate -> H+ + adenosine 3',5'-bismonophosphate(4-) + keratan sulfate II (core 4-linked)  (Golgi apparatus)
   Genes: (CHST1) or (CHST3)
   Evidence: PMID 12403612, 8991509, 9405439, 9714738

12. beta-galactoside alpha-2,3-sialyltransferase (core 2) (S23T2g), EC 2.4.99.4
   Core 2 + CMP-N-acetyl-beta-neuraminate(2-) -> H+ + CMP + keratan sulfate II biosynthesis, precursor 1  (Golgi apparatus)
   Genes: (ST3GAL4) or (ST3GAL1) or (ST3GAL2) or (ST3GAL1)
   Evidence: PMID 10504389, 7901202, 8027041, 8288606, 8920913

13. beta-N-acetylglucosaminylglycopeptide beta-1,4-galactosyltransferase, Golgi (G14T2g), EC 2.4.1.38
   UDP-D-galactose(2-) + keratan sulfate II biosynthesis, precursor 1 -> H+ + UDP + keratan sulfate II biosynthesis, precursor 2  (Golgi apparatus)
   Genes: (B4GALT3) or (B4GALT1) or (B4GALT2) or (B4GALT2) or (B4GALT5)
   Evidence: PMID 12512857, 1903938, 3094506, 3144273, 9405390, 9435216
   Note: Keratan sulfate II biosynthesis NCD

14. N-acetyllactosaminide beta-1,3-N-acetylglucosaminyltransferase, Golgi apparatus (AG13T1g), EC 2.4.1.149
   UDP-N-acetyl-alpha-D-glucosamine(2-) + keratan sulfate II biosynthesis, precursor 2 -> H+ + UDP + keratan sulfate II biosynthesis, precursor 3  (Golgi apparatus)
   Genes: (B4GAT1) or (B3GNT2) or (B3GNT7) or (B3GNT8) or (B3GNT8) or (QTGAL) or (B3GNT3) or (B3GNT2) or (B3GNT4)
   Evidence: PMID 10747980, 11042166, 12061784, 12512857, 15560372, 15620693, 9405606

15. beta-N-acetylglucosaminylglycopeptide beta-1,4-galactosyltransferase, Golgi (G14T3g), EC 2.4.1.38
   UDP-D-galactose(2-) + keratan sulfate II biosynthesis, precursor 3 -> H+ + UDP + keratan sulfate II biosynthesis, precursor 4  (Golgi apparatus)
   Genes: (B4GALT3) or (B4GALT1) or (B4GALT2) or (B4GALT2) or (B4GALT5)
   Evidence: PMID 12512857, 1903938, 3094506, 3144273, 9405390, 9435216
   Note: Keratan sulfate II biosynthesis NCD

16. N-acetyllactosaminide beta-1,3-N-acetylglucosaminyltransferase, Golgi apparatus (AG13T2g), EC 2.4.1.149
   UDP-N-acetyl-alpha-D-glucosamine(2-) + keratan sulfate II biosynthesis, precursor 4 -> H+ + UDP + keratan sulfate II biosynthesis, precursor 5  (Golgi apparatus)
   Genes: (B3GNT4) or (B3GNT8) or (B4GAT1) or (QTGAL) or (B3GNT8) or (B3GNT7) or (B3GNT3) or (B3GNT2) or (B3GNT2)
   Evidence: PMID 10747980, 11042166, 12061784, 12512857, 15560372, 15620693, 9405606

17. galactose/N-acetylglucosamine 6-O-sulfotransferase, Golgi apparatus (S6T1g)
   keratan sulfate II biosynthesis, precursor 5 + (2R,3S,4R,5R)-5-(6-amino-9H-purin-9-yl)-4-hydroxy-2-({[(sulfonatooxy)phosphinato]oxy}methyl)oxolan-3-yl phosphate -> H+ + keratan sulfate II biosynthesis, precursor 6 + adenosine 3',5'-bismonophosphate(4-)  (Golgi apparatus)
   Genes: (CHST5) or (CHST2) or (CHST5) or (CHST4) or (CHST6)
   Evidence: PMID 10330415, 10491328, 10913333, 11278593, 12403612, 12855678, 9722682

18. beta-N-acetylglucosaminylglycopeptide beta-1,4-galactosyltransferase, Golgi (G14T4g), EC 2.4.1.38
   UDP-D-galactose(2-) + keratan sulfate II biosynthesis, precursor 6 -> H+ + UDP + keratan sulfate II biosynthesis, precursor 7  (Golgi apparatus)
   Genes: (B4GALT3) or (B4GALT1) or (B4GALT2) or (B4GALT2) or (B4GALT5)
   Evidence: PMID 12512857, 1903938, 3094506, 3144273, 9405390, 9435216
   Note: Keratan sulfate II biosynthesis NCD

19. N-acetyllactosaminide beta-1,3-N-acetylglucosaminyltransferase, Golgi apparatus (AG13T3g), EC 2.4.1.149
   UDP-N-acetyl-alpha-D-glucosamine(2-) + keratan sulfate II biosynthesis, precursor 7 -> H+ + UDP + keratan sulfate II biosynthesis, precursor 8  (Golgi apparatus)
   Genes: (B3GNT3) or (B4GAT1) or (B3GNT8) or (B3GNT2) or (B3GNT4) or (B3GNT8) or (B3GNT2) or (B3GNT7) or (QTGAL)
   Evidence: PMID 10747980, 11042166, 12061784, 12512857, 15560372, 15620693, 9405606

20. galactose/N-acetylglucosamine 6-O-sulfotransferase, Golgi apparatus (S6T2g)
   keratan sulfate II biosynthesis, precursor 8 + (2R,3S,4R,5R)-5-(6-amino-9H-purin-9-yl)-4-hydroxy-2-({[(sulfonatooxy)phosphinato]oxy}methyl)oxolan-3-yl phosphate -> H+ + keratan sulfate II biosynthesis, precursor 9 + adenosine 3',5'-bismonophosphate(4-)  (Golgi apparatus)
   Genes: (CHST5) or (CHST2) or (CHST5) or (CHST4) or (CHST6)
   Evidence: PMID 10330415, 10491328, 10913333, 11278593, 12403612, 12855678, 9722682

21. beta-N-acetylglucosaminylglycopeptide beta-1,4-galactosyltransferase, Golgi (G14T5g), EC 2.4.1.38
   UDP-D-galactose(2-) + keratan sulfate II biosynthesis, precursor 9 -> H+ + UDP + keratan sulfate II biosynthesis, precursor 10  (Golgi apparatus)
   Genes: (B4GALT5) or (B4GALT1) or (B4GALT2) or (B4GALT2) or (B4GALT3)
   Evidence: PMID 12512857, 1903938, 3094506, 3144273, 9405390, 9435216
   Note: Keratan sulfate II biosynthesis NCD

22. galactose/N-acetylglucosamine 6-O-sulfotransferase, Golgi apparatus (S6T3g)
   keratan sulfate II biosynthesis, precursor 10 + (2R,3S,4R,5R)-5-(6-amino-9H-purin-9-yl)-4-hydroxy-2-({[(sulfonatooxy)phosphinato]oxy}methyl)oxolan-3-yl phosphate -> H+ + adenosine 3',5'-bismonophosphate(4-) + keratan sulfate II (core 2-linked)  (Golgi apparatus)
   Genes: (CHST1) or (CHST3)
   Evidence: PMID 12403612, 8991509, 9405439, 9714738

23. beta-galactoside alpha-2,3-sialyltransferase (complex N-glycan) (S23T3g), EC 2.4.99.6
   CMP-N-acetyl-beta-neuraminate(2-) + {[galactosyl-(1,4)-N-Acetyl-glucosaminyl-(1,2)-mannosyl-(1,3)-],[N-acetyl-glucosaminyl-(1,2)-mannosyl-(1,6)-]mannosyl-(1,4)-N-acetyl-glucosaminyl-(1,4)-[fucosyl-(1,6)]-N-acetyl-glucosaminyl}asparagine -> H+ + keratan sulfate I biosynthesis, precursor 1 + CMP  (Golgi apparatus)
   Genes: (ST3GAL3) or (ST3GAL3) or (ST3GAL3) or (ST3GAL3) or (ST3GAL3) or (ST3GAL3) or (ST3GAL3) or (ST3GAL3) or (ST3GAL3) or (ST3GAL3) or (ST3GAL3)
   Evidence: PMID 8333853

24. N-acetyllactosaminide beta-1,3-N-acetylglucosaminyltransferase, Golgi apparatus (AG13T4g), EC 2.4.1.149
   UDP-N-acetyl-alpha-D-glucosamine(2-) + keratan sulfate I biosynthesis, precursor 1 -> H+ + UDP + keratan sulfate I biosynthesis, precursor 2  (Golgi apparatus)
   Genes: (B4GAT1) or (B3GNT2) or (B3GNT7) or (B3GNT3) or (B3GNT8) or (QTGAL) or (B3GNT8) or (B3GNT2) or (B3GNT4)
   Evidence: PMID 10747980, 11042166, 12061784, 12512857, 15560372, 15620693, 9405606

25. beta-N-acetylglucosaminylglycopeptide beta-1,4-galactosyltransferase, Golgi (G14T6g), EC 2.4.1.38
   UDP-D-galactose(2-) + keratan sulfate I biosynthesis, precursor 2 -> H+ + UDP + keratan sulfate I biosynthesis, precursor 3  (Golgi apparatus)
   Genes: (B4GALT3) or (B4GALT1) or (B4GALT2) or (B4GALT2) or (B4GALT5)
   Evidence: PMID 12512857, 1903938, 3094506, 3144273, 9405390, 9435216
   Note: Keratan sulfate I biosynthesis NCD

26. N-acetyllactosaminide beta-1,3-N-acetylglucosaminyltransferase, Golgi apparatus (AG13T5g), EC 2.4.1.149
   UDP-N-acetyl-alpha-D-glucosamine(2-) + keratan sulfate I biosynthesis, precursor 3 -> H+ + UDP + keratan sulfate I biosynthesis, precursor 4  (Golgi apparatus)
   Genes: (B3GNT4) or (B3GNT8) or (B4GAT1) or (QTGAL) or (B3GNT8) or (B3GNT7) or (B3GNT3) or (B3GNT2) or (B3GNT2)
   Evidence: PMID 10747980, 11042166, 12061784, 12512857, 15560372, 15620693, 9405606

27. galactose/N-acetylglucosamine 6-O-sulfotransferase, Golgi apparatus (S6T4g)
   keratan sulfate I biosynthesis, precursor 4 + (2R,3S,4R,5R)-5-(6-amino-9H-purin-9-yl)-4-hydroxy-2-({[(sulfonatooxy)phosphinato]oxy}methyl)oxolan-3-yl phosphate -> H+ + keratan sulfate I biosynthesis, precursor 5 + adenosine 3',5'-bismonophosphate(4-)  (Golgi apparatus)
   Genes: (CHST5) or (CHST2) or (CHST5) or (CHST4) or (CHST6)
   Evidence: PMID 10330415, 10491328, 10913333, 11278593, 12403612, 12855678, 9722682

28. beta-N-acetylglucosaminylglycopeptide beta-1,4-galactosyltransferase, Golgi (G14T7g), EC 2.4.1.38
   UDP-D-galactose(2-) + keratan sulfate I biosynthesis, precursor 5 -> H+ + UDP + keratan sulfate I biosynthesis, precursor 6  (Golgi apparatus)
   Genes: (B4GALT2) or (B4GALT3) or (B4GALT1) or (B4GALT5) or (B4GALT2)
   Evidence: PMID 12512857, 1903938, 3094506, 3144273, 9405390, 9435216
   Note: Keratan sulfate I biosynthesis NCD

29. N-acetyllactosaminide beta-1,3-N-acetylglucosaminyltransferase, Golgi apparatus (AG13T6g), EC 2.4.1.149
   UDP-N-acetyl-alpha-D-glucosamine(2-) + keratan sulfate I biosynthesis, precursor 6 -> H+ + UDP + keratan sulfate I biosynthesis, precursor 7  (Golgi apparatus)
   Genes: (B3GNT4) or (B3GNT8) or (B4GAT1) or (QTGAL) or (B3GNT8) or (B3GNT7) or (B3GNT3) or (B3GNT2) or (B3GNT2)
   Evidence: PMID 10747980, 11042166, 12061784, 12512857, 15560372, 15620693, 9405606

30. galactose/N-acetylglucosamine 6-O-sulfotransferase, Golgi apparatus (S6T5g)
   keratan sulfate I biosynthesis, precursor 7 + (2R,3S,4R,5R)-5-(6-amino-9H-purin-9-yl)-4-hydroxy-2-({[(sulfonatooxy)phosphinato]oxy}methyl)oxolan-3-yl phosphate -> H+ + keratan sulfate I biosynthesis, precursor 8 + adenosine 3',5'-bismonophosphate(4-)  (Golgi apparatus)
   Genes: (CHST5) or (CHST2) or (CHST5) or (CHST4) or (CHST6)
   Evidence: PMID 10330415, 10491328, 10913333, 11278593, 12403612, 12855678, 9722682

31. beta-N-acetylglucosaminylglycopeptide beta-1,4-galactosyltransferase, Golgi (G14T8g), EC 2.4.1.38
   UDP-D-galactose(2-) + keratan sulfate I biosynthesis, precursor 8 -> H+ + UDP + keratan sulfate I biosynthesis, precursor 9  (Golgi apparatus)
   Genes: (B4GALT3) or (B4GALT1) or (B4GALT2) or (B4GALT2) or (B4GALT5)
   Evidence: PMID 12512857, 1903938, 3094506, 3144273, 9405390, 9435216
   Note: Keratan sulfate I biosynthesis NCD

32. N-acetyllactosaminide beta-1,3-N-acetylglucosaminyltransferase, Golgi apparatus (AG13T7g), EC 2.4.1.149
   UDP-N-acetyl-alpha-D-glucosamine(2-) + keratan sulfate I biosynthesis, precursor 9 -> H+ + UDP + keratan sulfate I biosynthesis, precursor 10  (Golgi apparatus)
   Genes: (B3GNT4) or (B3GNT8) or (B4GAT1) or (QTGAL) or (B3GNT8) or (B3GNT7) or (B3GNT3) or (B3GNT2) or (B3GNT2)
   Evidence: PMID 10747980, 11042166, 12061784, 12512857, 15560372, 15620693, 9405606

33. galactose/N-acetylglucosamine 6-O-sulfotransferase, Golgi apparatus (S6T6g)
   keratan sulfate I biosynthesis, precursor 10 + (2R,3S,4R,5R)-5-(6-amino-9H-purin-9-yl)-4-hydroxy-2-({[(sulfonatooxy)phosphinato]oxy}methyl)oxolan-3-yl phosphate -> H+ + keratan sulfate I biosynthesis, precursor 11 + adenosine 3',5'-bismonophosphate(4-)  (Golgi apparatus)
   Genes: (CHST5) or (CHST2) or (CHST5) or (CHST4) or (CHST6)
   Evidence: PMID 10330415, 10491328, 10913333, 11278593, 12403612, 12855678, 9722682

34. beta-N-acetylglucosaminylglycopeptide beta-1,4-galactosyltransferase, Golgi (G14T9g), EC 2.4.1.38
   UDP-D-galactose(2-) + keratan sulfate I biosynthesis, precursor 11 -> H+ + UDP + keratan sulfate I biosynthesis, precursor 12  (Golgi apparatus)
   Genes: (B4GALT3) or (B4GALT1) or (B4GALT2) or (B4GALT2) or (B4GALT5)
   Evidence: PMID 12512857, 1903938, 3094506, 3144273, 9405390, 9435216
   Note: Keratan sulfate I biosynthesis NCD

35. N-acetyllactosaminide beta-1,3-N-acetylglucosaminyltransferase, Golgi apparatus (AG13T8g), EC 2.4.1.149
   UDP-N-acetyl-alpha-D-glucosamine(2-) + keratan sulfate I biosynthesis, precursor 12 -> H+ + UDP + keratan sulfate I biosynthesis, precursor 13  (Golgi apparatus)
   Genes: (B3GNT4) or (B3GNT8) or (B4GAT1) or (QTGAL) or (B3GNT8) or (B3GNT7) or (B3GNT3) or (B3GNT2) or (B3GNT2)
   Evidence: PMID 10747980, 11042166, 12061784, 12512857, 15560372, 15620693, 9405606

36. galactose/N-acetylglucosamine 6-O-sulfotransferase, Golgi apparatus (S6T7g)
   keratan sulfate I biosynthesis, precursor 13 + (2R,3S,4R,5R)-5-(6-amino-9H-purin-9-yl)-4-hydroxy-2-({[(sulfonatooxy)phosphinato]oxy}methyl)oxolan-3-yl phosphate -> H+ + keratan sulfate I biosynthesis, precursor 14 + adenosine 3',5'-bismonophosphate(4-)  (Golgi apparatus)
   Genes: (CHST5) or (CHST2) or (CHST5) or (CHST4) or (CHST6)
   Evidence: PMID 10330415, 10491328, 10913333, 11278593, 12403612, 12855678, 9722682

37. beta-N-acetylglucosaminylglycopeptide beta-1,4-galactosyltransferase, Golgi (G14T10g), EC 2.4.1.38
   UDP-D-galactose(2-) + keratan sulfate I biosynthesis, precursor 14 -> H+ + UDP + keratan sulfate I biosynthesis, precursor 15  (Golgi apparatus)
   Genes: (B4GALT5) or (B4GALT1) or (B4GALT3) or (B4GALT2) or (B4GALT2)
   Evidence: PMID 12512857, 1903938, 3094506, 3144273, 9405390, 9435216
   Note: Keratan sulfate I biosynthesis NCD

38. N-acetyllactosaminide beta-1,3-N-acetylglucosaminyltransferase, Golgi apparatus (AG13T9g), EC 2.4.1.149
   UDP-N-acetyl-alpha-D-glucosamine(2-) + keratan sulfate I biosynthesis, precursor 15 -> H+ + UDP + keratan sulfate I biosynthesis, precursor 16  (Golgi apparatus)
   Genes: (QTGAL) or (B3GNT4) or (B3GNT3) or (B3GNT8) or (B3GNT2) or (B3GNT8) or (B3GNT2) or (B4GAT1) or (B3GNT7)
   Evidence: PMID 10747980, 11042166, 12061784, 12512857, 15560372, 15620693, 9405606

39. galactose/N-acetylglucosamine 6-O-sulfotransferase, Golgi apparatus (S6T8g)
   keratan sulfate I biosynthesis, precursor 16 + (2R,3S,4R,5R)-5-(6-amino-9H-purin-9-yl)-4-hydroxy-2-({[(sulfonatooxy)phosphinato]oxy}methyl)oxolan-3-yl phosphate -> H+ + keratan sulfate I biosynthesis, precursor 17 + adenosine 3',5'-bismonophosphate(4-)  (Golgi apparatus)
   Genes: (CHST5) or (CHST2) or (CHST5) or (CHST4) or (CHST6)
   Evidence: PMID 10330415, 10491328, 10913333, 11278593, 12403612, 12855678, 9722682

40. beta-N-acetylglucosaminylglycopeptide beta-1,4-galactosyltransferase, Golgi (G14T11g), EC 2.4.1.38
   UDP-D-galactose(2-) + keratan sulfate I biosynthesis, precursor 17 -> H+ + UDP + keratan sulfate I biosynthesis, precursor 18  (Golgi apparatus)
   Genes: (B4GALT3) or (B4GALT2) or (B4GALT2) or (B4GALT1) or (B4GALT5)
   Evidence: PMID 12512857, 1903938, 3094506, 3144273, 9405390, 9435216
   Note: Keratan sulfate I biosynthesis NCD

41. N-acetyllactosaminide beta-1,3-N-acetylglucosaminyltransferase, Golgi apparatus (AG13T10g), EC 2.4.1.149
   UDP-N-acetyl-alpha-D-glucosamine(2-) + keratan sulfate I biosynthesis, precursor 18 -> H+ + UDP + keratan sulfate I biosynthesis, precursor 19  (Golgi apparatus)
   Genes: (B3GNT4) or (B3GNT2) or (B4GAT1) or (QTGAL) or (B3GNT8) or (B3GNT7) or (B3GNT8) or (B3GNT3) or (B3GNT2)
   Evidence: PMID 10747980, 11042166, 12061784, 12512857, 15560372, 15620693, 9405606

42. galactose/N-acetylglucosamine 6-O-sulfotransferase, Golgi apparatus (S6T9g)
   keratan sulfate I biosynthesis, precursor 19 + (2R,3S,4R,5R)-5-(6-amino-9H-purin-9-yl)-4-hydroxy-2-({[(sulfonatooxy)phosphinato]oxy}methyl)oxolan-3-yl phosphate -> H+ + keratan sulfate I biosynthesis, precursor 20 + adenosine 3',5'-bismonophosphate(4-)  (Golgi apparatus)
   Genes: (CHST5) or (CHST2) or (CHST5) or (CHST4) or (CHST6)
   Evidence: PMID 10330415, 10491328, 10913333, 11278593, 12403612, 12855678, 9722682

43. beta-N-acetylglucosaminylglycopeptide beta-1,4-galactosyltransferase, Golgi (G14T12g), EC 2.4.1.38
   UDP-D-galactose(2-) + keratan sulfate I biosynthesis, precursor 20 -> H+ + UDP + keratan sulfate I biosynthesis, precursor 21  (Golgi apparatus)
   Genes: (B4GALT3) or (B4GALT1) or (B4GALT2) or (B4GALT2) or (B4GALT5)
   Evidence: PMID 12512857, 1903938, 3094506, 3144273, 9405390, 9435216
   Note: Keratan sulfate I biosynthesis NCD

44. N-acetyllactosaminide beta-1,3-N-acetylglucosaminyltransferase, Golgi apparatus (AG13T11g), EC 2.4.1.149
   UDP-N-acetyl-alpha-D-glucosamine(2-) + keratan sulfate I biosynthesis, precursor 21 -> H+ + UDP + keratan sulfate I biosynthesis, precursor 22  (Golgi apparatus)
   Genes: (B3GNT4) or (B3GNT8) or (B4GAT1) or (QTGAL) or (B3GNT8) or (B3GNT7) or (B3GNT3) or (B3GNT2) or (B3GNT2)
   Evidence: PMID 10747980, 11042166, 12061784, 12512857, 15560372, 15620693, 9405606

45. galactose/N-acetylglucosamine 6-O-sulfotransferase, Golgi apparatus (S6T10g)
   keratan sulfate I biosynthesis, precursor 22 + (2R,3S,4R,5R)-5-(6-amino-9H-purin-9-yl)-4-hydroxy-2-({[(sulfonatooxy)phosphinato]oxy}methyl)oxolan-3-yl phosphate -> H+ + keratan sulfate I biosynthesis, precursor 23 + adenosine 3',5'-bismonophosphate(4-)  (Golgi apparatus)
   Genes: (CHST5) or (CHST2) or (CHST5) or (CHST4) or (CHST6)
   Evidence: PMID 10330415, 10491328, 10913333, 11278593, 12403612, 12855678, 9722682

46. beta-N-acetylglucosaminylglycopeptide beta-1,4-galactosyltransferase, Golgi (G14T13g), EC 2.4.1.38
   UDP-D-galactose(2-) + keratan sulfate I biosynthesis, precursor 23 -> H+ + UDP + keratan sulfate I biosynthesis, precursor 24  (Golgi apparatus)
   Genes: (B4GALT3) or (B4GALT1) or (B4GALT2) or (B4GALT2) or (B4GALT5)
   Evidence: PMID 12512857, 1903938, 3094506, 3144273, 9405390, 9435216
   Note: Keratan sulfate I biosynthesis NCD

47. N-acetyllactosaminide beta-1,3-N-acetylglucosaminyltransferase, Golgi apparatus (AG13T12g), EC 2.4.1.149
   UDP-N-acetyl-alpha-D-glucosamine(2-) + keratan sulfate I biosynthesis, precursor 24 -> H+ + UDP + keratan sulfate I biosynthesis, precursor 25  (Golgi apparatus)
   Genes: (B3GNT4) or (B3GNT8) or (B4GAT1) or (QTGAL) or (B3GNT8) or (B3GNT7) or (B3GNT3) or (B3GNT2) or (B3GNT2)
   Evidence: PMID 10747980, 11042166, 12061784, 12512857, 15560372, 15620693, 9405606

48. galactose/N-acetylglucosamine 6-O-sulfotransferase, Golgi apparatus (S6T11g)
   keratan sulfate I biosynthesis, precursor 25 + (2R,3S,4R,5R)-5-(6-amino-9H-purin-9-yl)-4-hydroxy-2-({[(sulfonatooxy)phosphinato]oxy}methyl)oxolan-3-yl phosphate -> H+ + keratan sulfate I biosynthesis, precursor 26 + adenosine 3',5'-bismonophosphate(4-)  (Golgi apparatus)
   Genes: (CHST5) or (CHST2) or (CHST5) or (CHST4) or (CHST6)
   Evidence: PMID 10330415, 10491328, 10913333, 11278593, 12403612, 12855678, 9722682

49. beta-N-acetylglucosaminylglycopeptide beta-1,4-galactosyltransferase, Golgi (G14T14g), EC 2.4.1.38
   UDP-D-galactose(2-) + keratan sulfate I biosynthesis, precursor 26 -> H+ + UDP + keratan sulfate I biosynthesis, precursor 27  (Golgi apparatus)
   Genes: (B4GALT3) or (B4GALT2) or (B4GALT2) or (B4GALT1) or (B4GALT5)
   Evidence: PMID 12512857, 1903938, 3094506, 3144273, 9405390, 9435216
   Note: Keratan sulfate I biosynthesis NCD

50. N-acetyllactosaminide beta-1,3-N-acetylglucosaminyltransferase, Golgi apparatus (AG13T13g), EC 2.4.1.149
   UDP-N-acetyl-alpha-D-glucosamine(2-) + keratan sulfate I biosynthesis, precursor 27 -> H+ + UDP + keratan sulfate I biosynthesis, precursor 28  (Golgi apparatus)
   Genes: (B3GNT4) or (B3GNT8) or (B4GAT1) or (QTGAL) or (B3GNT8) or (B3GNT7) or (B3GNT3) or (B3GNT2) or (B3GNT2)
   Evidence: PMID 10747980, 11042166, 12061784, 12512857, 15560372, 15620693, 9405606

51. galactose/N-acetylglucosamine 6-O-sulfotransferase, Golgi apparatus (S6T12g)
   keratan sulfate I biosynthesis, precursor 28 + (2R,3S,4R,5R)-5-(6-amino-9H-purin-9-yl)-4-hydroxy-2-({[(sulfonatooxy)phosphinato]oxy}methyl)oxolan-3-yl phosphate -> H+ + keratan sulfate I biosynthesis, precursor 29 + adenosine 3',5'-bismonophosphate(4-)  (Golgi apparatus)
   Genes: (CHST5) or (CHST2) or (CHST4) or (CHST6) or (CHST5)
   Evidence: PMID 10330415, 10491328, 10913333, 11278593, 12403612, 12855678, 9722682

52. beta-N-acetylglucosaminylglycopeptide beta-1,4-galactosyltransferase, Golgi (G14T15g), EC 2.4.1.38
   UDP-D-galactose(2-) + keratan sulfate I biosynthesis, precursor 29 -> H+ + UDP + keratan sulfate I biosynthesis, precursor 30  (Golgi apparatus)
   Genes: (B4GALT3) or (B4GALT1) or (B4GALT2) or (B4GALT2) or (B4GALT5)
   Evidence: PMID 12512857, 1903938, 3094506, 3144273, 9405390, 9435216
   Note: Keratan sulfate I biosynthesis NCD

53. N-acetyllactosaminide beta-1,3-N-acetylglucosaminyltransferase, Golgi apparatus (AG13T14g), EC 2.4.1.149
   UDP-N-acetyl-alpha-D-glucosamine(2-) + keratan sulfate I biosynthesis, precursor 30 -> H+ + UDP + keratan sulfate I biosynthesis, precursor 31  (Golgi apparatus)
   Genes: (B3GNT4) or (B3GNT8) or (B4GAT1) or (QTGAL) or (B3GNT8) or (B3GNT7) or (B3GNT3) or (B3GNT2) or (B3GNT2)
   Evidence: PMID 10747980, 11042166, 12061784, 12512857, 15560372, 15620693, 9405606

54. galactose/N-acetylglucosamine 6-O-sulfotransferase, Golgi apparatus (S6T13g)
   keratan sulfate I biosynthesis, precursor 31 + (2R,3S,4R,5R)-5-(6-amino-9H-purin-9-yl)-4-hydroxy-2-({[(sulfonatooxy)phosphinato]oxy}methyl)oxolan-3-yl phosphate -> H+ + keratan sulfate I biosynthesis, precursor 32 + adenosine 3',5'-bismonophosphate(4-)  (Golgi apparatus)
   Genes: (CHST6) or (CHST4) or (CHST5) or (CHST5) or (CHST2)
   Evidence: PMID 10330415, 10491328, 10913333, 11278593, 12403612, 12855678, 9722682

55. beta-N-acetylglucosaminylglycopeptide beta-1,4-galactosyltransferase, Golgi (G14T16g), EC 2.4.1.38
   UDP-D-galactose(2-) + keratan sulfate I biosynthesis, precursor 32 -> H+ + UDP + keratan sulfate I biosynthesis, precursor 33  (Golgi apparatus)
   Genes: (B4GALT3) or (B4GALT1) or (B4GALT2) or (B4GALT2) or (B4GALT5)
   Evidence: PMID 12512857, 1903938, 3094506, 3144273, 9405390, 9435216
   Note: Keratan sulfate I biosynthesis NCD

56. N-acetyllactosaminide beta-1,3-N-acetylglucosaminyltransferase, Golgi apparatus (AG13T15g), EC 2.4.1.149
   UDP-N-acetyl-alpha-D-glucosamine(2-) + keratan sulfate I biosynthesis, precursor 33 -> H+ + UDP + keratan sulfate I biosynthesis, precursor 34  (Golgi apparatus)
   Genes: (B3GNT4) or (B3GNT8) or (B4GAT1) or (QTGAL) or (B3GNT8) or (B3GNT7) or (B3GNT3) or (B3GNT2) or (B3GNT2)
   Evidence: PMID 10747980, 11042166, 12061784, 12512857, 15560372, 15620693, 9405606

57. galactose/N-acetylglucosamine 6-O-sulfotransferase, Golgi apparatus (S6T14g)
   keratan sulfate I biosynthesis, precursor 34 + (2R,3S,4R,5R)-5-(6-amino-9H-purin-9-yl)-4-hydroxy-2-({[(sulfonatooxy)phosphinato]oxy}methyl)oxolan-3-yl phosphate -> H+ + keratan sulfate I biosynthesis, precursor 35 + adenosine 3',5'-bismonophosphate(4-)  (Golgi apparatus)
   Genes: (CHST5) or (CHST2) or (CHST5) or (CHST4) or (CHST6)
   Evidence: PMID 10330415, 10491328, 10913333, 11278593, 12403612, 12855678, 9722682

58. beta-N-acetylglucosaminylglycopeptide beta-1,4-galactosyltransferase, Golgi (G14T17g), EC 2.4.1.38
   UDP-D-galactose(2-) + keratan sulfate I biosynthesis, precursor 35 -> H+ + UDP + keratan sulfate I biosynthesis, precursor 36  (Golgi apparatus)
   Genes: (B4GALT3) or (B4GALT2) or (B4GALT2) or (B4GALT1) or (B4GALT5)
   Evidence: PMID 12512857, 1903938, 3094506, 3144273, 9405390, 9435216
   Note: Keratan sulfate I biosynthesis NCD

59. galactose/N-acetylglucosamine 6-O-sulfotransferase, Golgi apparatus (S6T15g)
   keratan sulfate I biosynthesis, precursor 36 + (2R,3S,4R,5R)-5-(6-amino-9H-purin-9-yl)-4-hydroxy-2-({[(sulfonatooxy)phosphinato]oxy}methyl)oxolan-3-yl phosphate -> H+ + adenosine 3',5'-bismonophosphate(4-) + keratan sulfate I  (Golgi apparatus)
   Genes: (CHST1) or (CHST3)
   Evidence: PMID 12403612, 8991509, 9405439, 9714738

Genes: B3GNT4, B3GNT2, B4GAT1, QTGAL, B3GNT8, B3GNT7, B3GNT3, B4GALT5, B4GALT1, B4GALT3, B4GALT2, ST3GAL4, ST3GAL1, ST3GAL2, ST3GAL3, CHST5, CHST2, CHST4, CHST6, CHST1, CHST3